EC 6.3.2.2: glutamate-cysteine ligase (BRENDA) (part 1 of 12)
Reaction: ATP + L-glutamate + L-cysteine = ADP + phosphate + gamma-L-glutamyl-L-cysteine
Class: glutamate-cysteine ligase
BRENDA pathways: glutathione metabolism
KEGG pathways: Glutathione metabolism
MetaCyc pathways: ergothioneine biosynthesis I (bacteria); glutathione biosynthesis; homoglutathione biosynthesis; methylamine degradation II; ophthalmate biosynthesis

Protein in Homo sapiens: studied in [Sriram 1993, Tu 1998a, Tu 1998b, Wild 1999, Hamilton 2003, Myhrstad 2002, Mari 2000, Misra 1998, Walsh 2001, Tiitto 2004, Takamura 2006, Aguirre 2007, Andringa 2006, Katayama 2007, Das 2006, Benassi 2007, Langston 2008, Nichenametla 2008, Liu 2008, Jackson 2010, Park 2010a, Biterova 2009, Krejsa 2010, Kumar 2010, de Tudela 2010]; studied in [Cortes-Wanstreet 2009, Kimura 2009, Willis 2011, Backos 2011, Le 2010, Sikalidis 2014]; GCLC (P48506), GCLM (P48507) (GCLC (P48506): heavy, catalytic subunit; GCLM (P48507): light, regulatory subunit) [Griffith 1999]; enzyme consists of a catalytic GCLC and a modulatory GCLM subunit encoded by 2 separate gcl genes [Dickinson 2002]; 2 subunits encoded by 2 genes [Wild 2000]; GCLC (P48506) [Chik 2005, Lin 2018]; genes gclC and gclM encoding the two subunits of the enzyme [Rinna 2008, Zhang 2008, Franklin 2008]; gene gclC and gclM encoding the two subunits of the enzyme [Siedlinski 2008]; Japanese individuals and patients with methamphetamine dependence and induced psychosis, genes gclC and gclM encoding the catalytic and the modifier subunit of the enzyme [Kishi 2008]; healthy individuals and chronic obstructive pulmonary disease patients, genes gclC and gclM encoding the two subunits of the enzyme [Chappell 2008]; activity of the gamma-glutamylcysteine synthetase promoter decreases after indomethacin treatment; leukemia cell. Cells show increased expression of gamma-glutamylcysteine synthetase. Expression decreases by indomethacin treatment [Asano 2009]; patients with non-alcoholic steatohepatitis [Oliveira 2010]; GCLC (P48506), GCLM (P48507) (genes GCLC and GCLM encoding heavy and light chain subunits) [Li 2014]; GCLC (P48506), GCLM (P48507) (genes GCLC and GCLM encoding catalytic and modifier subunits) [Song 2014, Dequanter 2016]
Reaction and mechanism in Homo sapiens: ATP + L-glutamate + L-cysteine = ADP + phosphate + gamma-L-glutamyl-L-cysteine (enzyme-bound reaction intermediate is a gamma-glutamyl-phosphate, active site cysteine, mechanism) [Griffith 1999]; ATP + L-glutamate + L-cysteine = ADP + phosphate + gamma-L-glutamyl-L-cysteine (Cys553 is not the active site residue) [Tu 1998b]; ATP + L-glutamate + L-cysteine = ADP + phosphate + gamma-L-glutamyl-L-cysteine (substrate binding mechanism and catalytic site structure determination and analysis, Arg127 and conserved Cys249 are involved) [Hamilton 2003]
Natural substrates and products in Homo sapiens: ATP + L-Glu + L-Cys -> ? (key regulatory enzyme in glutathione biosynthesis) [Sriram 1993]; ATP + L-Glu + L-Cys => ADP + phosphate + gamma-L-Glu-L-Cys (rate limiting and first step in glutathione biosynthesis, GSH metabolism, overview) [Griffith 1999]; GSH synthesis is controlled by the amount of enzyme, L-cysteine and by feedback inhibition exerted by GSH, enzyme overexpression provides resistance to melphalan and other drugs, overview, protection of cancer cells by increased GSH levels [Griffith 1999]; ATP + L-Glu + L-Cys -> ADP + phosphate + gamma-L-Glu-L-Cys (first and rate-limiting step in glutathione biosynthesis) [Tu 1998a]; ATP + L-Glu + L-Cys -> ADP + phosphate + gamma-L-Glu-L-Cys (rate-limiting step in glutathione biosynthesis) [Tu 1998b]; ATP + L-Glu + L-Cys -> ADP + phosphate + gamma-L-Glu-L-Cys (first and rate limiting step in GSH biosynthesis, rare hereditary enzyme deficiency is associated with low erythrocyte levels of the enzyme leading to hemolytic anemia) [Hamilton 2003]; ATP + L-Glu + L-Cys -> ADP + phosphate + gamma-L-Glu-L-Cys (regulation and signaling in GSH de novo synthesis pathway) [Dickinson 2002]; ATP + L-Glu + L-Cys => ADP + phosphate + gamma-L-Glu-L-Cys (rate-limiting step in glutathione biosynthesis, regulation mechanism and model) [Wild 2000]; ATP + L-Glu + L-Cys -> ADP + phosphate + gamma-L-Glu-L-Cys (rate-limiting enzyme in the GSH biosynthesis) [Mari 2000]; overexpression of cytochrome P450 2E1 in human hepatocarcinoma cell line HepG2 increases the intracellular H2O2 level by 40-50% and therefore results in a 2fold increase in enzyme expression [Mari 2000]; ATP + L-Glu + L-Cys => ADP + phosphate + gamma-L-Glu-L-Cys (first and rate-limiting step in glutathione biosynthesis) [Misra 1998]; ATP + L-Glu + L-Cys -> ADP + phosphate + gamma-L-Glu-L-Cys (first and rate limiting step in glutathione biosynthesis) [Walsh 2001]; the genotype of GLCLC is associated with drug sensitivity or resistance, respectively [Walsh 2001]; ATP + L-glutamate + L-cysteine -> ADP + phosphate + gamma-L-glutamyl-L-cysteine (rate-limiting enzyme in glutathione synthesis) [Chik 2005]; ATP + L-glutamate + L-cysteine -> ADP + phosphate + gamma-L-glutamyl-L-cysteine (upregulation of gamma-glutamate-cysteine ligase is part of the long-term adaptation process to iron accumulation in neuronal SH-SY5Y cells) [Aguirre 2007]; ATP + L-glutamate + L-cysteine -> ADP + phosphate + gamma-L-glutamyl-L-cysteine (treatment of human breast cancer cells with 2-deoxy-D-glucose causes metabolic oxidative stress that is accompanied by increases in steady-state levels of glutamate cysteine ligase mRNA, glutamate cysteine ligase activity and glutathione content) [Andringa 2006]
Natural substrates and products in Homo sapiens: ATP + L-glutamate + L-cysteine -> ADP + phosphate + gamma-L-glutamyl-L-cysteine (overexpression of gamma-GCS decreases drug-induced oxidative stress and confers drug resistance) [Das 2006]; ATP + L-glutamate + L-cysteine -> ADP + phosphate + gamma-L-glutamyl-L-cysteine [Rinna 2008, Zhang 2008, Langston 2008, Li 2014, Song 2014, Lin 2018]; ATP + L-glutamate + L-cysteine -> ADP + phosphate + gamma-L-glutamyl-L-cysteine (the enzyme acts endogenously as an antioxidant and is involved in glutathione biosynthesis) [Siedlinski 2008]; GCLC polymorphisms are associated with lower lung function levels causing lung disease, especially in association with oxidative stress due to smoking [Siedlinski 2008]; ATP + L-glutamate + L-cysteine -> ADP + phosphate + gamma-L-glutamyl-L-cysteine (GCL is the key glutathione-synthesizing enzyme) [Kishi 2008]; the modifier subunit GCLM is not correlated with methamphetamine-use disorder or schizophrenia in the Japanese population, overview [Kishi 2008]; the cis-element signaling of Nrf2/EpRE is involved in resveratrol-mediated induction of GCL genes [Zhang 2008]; GCL activity is not associated with susceptibility to chronic obstructive pulmonary disease patients or disease severity, overview [Chappell 2008]; insulin stimulation of GCL catalytic subunit expression increases endothelial GSH during oxidative stress, overview. Functional importance of insulin in Nrf2-dependent transcriptional upregulation of GCLC in GSH recovery during oxidative challenge, role for Nrf2 involvement in both constitutive and inducible endothelial GCLc expression and GSH synthesis, while PI3K/Akt/mTOR signaling appears to participate only in insulin-inducible GSH synthesis. Low glucose enhances the insulin-mediated increase in GCLc expression [Langston 2008]; ATP + L-glutamate + L-cysteine -> ADP + phosphate + gamma-L-glutamyl-L-cysteine (rate-limiting enzyme in glutathione synthesis, a mutation in the catalytic subunit gene 5'-UTR leads to reduced enzyme activity) [Nichenametla 2008]; ATP + L-glutamate + L-cysteine -> ADP + phosphate + gamma-L-glutamyl-L-cysteine (first rate-limiting step in GSH biosynthesis, GCL is a major determinant of cellular GSH levels, pathway overview) [Franklin 2008]; post-translational regulation of GCL, overview. GCLC and GCLM polymorphisms increase disease susceptibility in humans, overview [Franklin 2008]; ATP + L-glutamate + L-cysteine -> ADP + phosphate + gamma-L-glutamyl-L-cysteine (GCL is the rate-limiting enzyme in glutathione biosynthesis, its catalytic subunit GCLC determines this de novo synthesis. Induction of GCLC is a strategy to enhance the antioxidant capability in cells) [Liu 2008]
Natural substrates and products in Homo sapiens: ATP + L-glutamate + L-cysteine -> ADP + phosphate + L-glutamyl-L-cysteine [Sikalidis 2014]
Substrates and products in Homo sapiens: ATP + L-Glu + L-2-aminobutanoate -> ADP + phosphate + gamma-L-Glu-2-aminobutanoate [Sriram 1993]; ATP + L-Glu + L-Cys -> ADP + phosphate + gamma-L-Glu-L-Cys [Sriram 1993, Tu 1998a, Wild 1999, Hamilton 2003, Myhrstad 2002, Mari 2000, Walsh 2001, Krejsa 2010, Willis 2011]; ATP + L-Glu + L-alpha-aminobutyrate => ADP + phosphate + gamma-L-Glu-L-alpha-aminobutyrate [Griffith 1999]; ATP + L-Glu + L-Cys => ADP + phosphate + gamma-L-Glu-L-Cys [Griffith 1999, Wild 2000, Misra 1998]; substrate specificity [Griffith 1999]; ATP + L-Glu + L-2-aminobutyrate -> ADP + phosphate + L-Glu-2-aminobutyrate [Tu 1998a, Tu 1998b]; ATP + L-Glu + L-Cys -> ADP + phosphate + gamma-L-Glu-L-Cys (reaction can be performed by the catalytic subunit alone, but presence of the regulatory subunit in the holoenzyme increases the activity) [Tu 1998b]; ATP + L-Glu + L-alpha-aminobutyrate -> ADP + phosphate + gamma-L-Glu-L-alpha-aminobutyrate [Hamilton 2003]; ATP + L-Glu + L-Cys -> ADP + phosphate + gamma-L-Glu-L-Cys (combines glutamate and cysteine through the gamma carboxylmoiety rather than the alpha carboxyl moiety found in protein amide bonds, imparting resistance to proteolytic degradation) [Dickinson 2002]; ATP + L-Glu + gamma-aminobutyrate => ADP + phosphate + L-Glu-gamma-aminobutyrate [Misra 1998]; ATP + D-Glu + L-2-aminobutyrate -> ADP + phosphate + gamma-D-Glu-L-alpha-aminobutyrate [Chik 2005]; ATP + L-glutamate + L-cysteine -> ADP + phosphate + gamma-L-glutamyl-L-cysteine [Chik 2005, Siedlinski 2008, Kishi 2008, Nichenametla 2008, Liu 2008]; ATP + L-glutamate + L-cysteine -> ADP + phosphate + gamma-L-glutamyl-L-cysteine (evidence of TNF-alpha-mediated LEDGF induction of gamma-glutamylcysteine synthetase heavy subunit and mRNA expression. TNF-alpha-induced intracellular level of reactive oxygen species is critical for the regulation of the multidomain adaptor protein LEDGF, which subsequently influences cellular glutathione content by regulating transcription of gamma-glutamylcysteine synthetase heavy subunit) [Takamura 2006]; ATP + L-glutamate + L-cysteine -> ADP + phosphate + gamma-L-glutamyl-L-cysteine (GCL-mediated phosphorylation of L-glutamate creating the activated enzyme-bound gamma-glutamylphosphate intermediate) [Franklin 2008]; glutamate + ATP + L-cysteine -> ADP + phosphate + gamma-L-glutamyl-L-cysteine (assay at pH 8.2) [Jackson 2010]
Cofactors in Homo sapiens: ATP (the gamma-phosphate is located close to the glutamate binding site by the glycine-rich P-loop, built by the motif M(A/G)FGMGXXCLQ, to facilitate the formation of the enzyme-bound reaction intermediate gamma-glutamyl-phosphate) [Griffith 1999]; ATP [Tu 1998a, Tu 1998b, Wild 1999, Myhrstad 2002, Dickinson 2002, Wild 2000, Mari 2000, Walsh 2001, Rinna 2008, Kishi 2008, Zhang 2008, Langston 2008, Nichenametla 2008, Liu 2008, Sikalidis 2014, Li 2014, Song 2014]; ATP (dependent on) [Hamilton 2003, Misra 1998]; ATP (required) [Franklin 2008]
Metals and ions in Homo sapiens: Mg2+ (required, bound to the erythrocyte enzyme) [Griffith 1999]; Mn2+ (bound to the erythrocyte enzyme) [Griffith 1999]; Mg2+ [Hamilton 2003, Rinna 2008, Kishi 2008, Zhang 2008, Langston 2008, Nichenametla 2008, Liu 2008]; Cu2+ (induces expression of heavy subunit) [Wild 2000]; sodium arsenite (induces expression of heavy subunit) [Wild 2000]; Zn2+ (induces expression of heavy subunit) [Wild 2000]; Mg2+ (required) [Franklin 2008, Li 2014, Song 2014]; Mg2+ (20 mM used in assay conditions) [Lin 2018]
Activators (+) in Homo sapiens: H2O2 (induction of enzyme expression, increase in activity in V79 cells independent on transcription level) [Griffith 1999]; pyrrolidine dithiocarbamate (time-, dose-, and Cu2+-dependent induction and increase in expression levels of the 2 subunits of the enzyme in HepG2 cells, mechanism, can be partially blocked by N-acetylcysteine and by copper chelator bathocuproine disulfonic acid) [Wild 1999]; apigenin (nearly 2fold induction of the heavy subunit gene promotor and heavy subunit expression) [Myhrstad 2002]; kaempferol (2fold induction of the heavy subunit gene promotor and heavy subunit expression) [Myhrstad 2002]; no increase in gene promotor activity by myricetin and sugar conjugates of quercetin, quercetin-3-glucoside and quercetin-3-rhamnoglucoside [Myhrstad 2002]; onion extract (containing flavonoids, which increase the expression of both subunits of the enzyme in COS-1 cells) [Myhrstad 2002]; quercetin (3fold induction of the heavy subunit gene promotor and heavy subunit expression, best at 0.05 mM, induction even of a distal part of the promotor sequence containing only 2 antioxidant-response/electrophile-response elements, i.e. ARE/EpRE) [Myhrstad 2002]; 4-hydroxy-2-nonenal (i.e. 4-HNE, inductor of enzyme expression, signals through the JNK pathway, most effective at 0.02 mM, time-dependence is different for GCLC and GCLM, overview, also activates the transcription factor complex AP-1 which itself activates expression of both enzyme subunits) [Dickinson 2002]; AP-1 (transcription factor complex including Jun family members, drives expression of both enzyme subunit encoding genes, AP-1 complex is activated by 4-hydroxy-2-nonenal, enzyme induction can be blocked by membrane-permeable peptide-based JNK inhibitor JNKi, but not by inhibitors SB202190 or PD98059) [Dickinson 2002]; 1-(4-amino-2-methyl-5-pyridimidyl)-methyl-3-(2-chloroethyl)-3-nitrosurea (induces expression of heavy subunit) [Wild 2000]; 2,3-dimethoxy-1,4-naphthoquinone (induces expression of heavy and light subunit) [Wild 2000]; 4-hydroxy-2-nonenal (induces expression of heavy and light subunit) [Wild 2000]; 6-Hydroxydopamine (induces expression of heavy subunit) [Wild 2000]; AP-1 (transcription factor induces enzyme expression) [Wild 2000]; apocynin (induces expression of heavy subunit) [Wild 2000]; beta-naphthoflavone (induces expression of heavy subunit) [Wild 2000]; buthionine sulfoximine (induces expression of heavy and light subunit) [Wild 2000]; butylated hydroxyanisole (induces expression of heavy and light subunit) [Wild 2000]
Activators (+) in Homo sapiens: butylated hydroxytoluene (induces expression of heavy subunit) [Wild 2000]; cigarette smoke condensate (induces expression of heavy subunit) [Wild 2000]; diethyl maleate (induces expression of heavy and light subunit) [Wild 2000]; erythropoietin (induces expression of heavy subunit) [Wild 2000]; Ethacrynic acid (induces expression of heavy subunit) [Wild 2000]; ethoxyquin (induces expression of heavy subunit) [Wild 2000]; H2O2 (induces expression of heavy and light subunit) [Wild 2000]; iodoacetamide (induces expression of heavy subunit) [Wild 2000]; menadione (induces expression of heavy and light subunit) [Wild 2000]; multiple cis- and trans-elements have up-regulating effect on expression of the heavy catalytic subunit and of the regulatory light subunit, ionization radiation induces expression of heavy subunit, overview, effect of miscellaneous treatments on enzyme mRNA expression, overview [Wild 2000]; oltipraz (induces expression of heavy subunit) [Wild 2000]; oxidized low density lipoprotein (induces expression of heavy subunit) [Wild 2000]; phorone (induces expression of heavy subunit) [Wild 2000]; Prostaglandin A2 (induces expression of heavy subunit) [Wild 2000]; tert-butylhydroquinone (induces expression of heavy and light subunit) [Wild 2000]; H2O2 (40-50% increase in intracellular concentration induces enzyme expression 2fold to upregulate GSH production, GSH is required for detoxification, increase is reversible or preventable by peroxide-eliminating substances) [Mari 2000]; no induction of enzyme production in HepG2 cells by overexpression of human cytochrome 3A4 [Mari 2000]; the enzyme is induced by 4-hydroxy-2-nonenal through the c-Jun N-terminal kinase pathway, the regulation involves SHP-1, the protein-tyrosine phosphatase SH" domain containing phosphatase-1 in HBE1 cells, mechanism, overview [Rinna 2008]; resveratrol and 4-hydroxy-2-nonenal both increases GSH and the mRNA contents of both the catalytic GCLC and modulatory GCLM subunit of GCL, both agents show synergictic effects when applied together, overview. The cis-element Nrf2/EpRE signalling is involved in resveratrol-mediated induction of GCL genes [Zhang 2008]; under low glucose levels insulin induces an approximate 2fold increase in expression of gamma-glutamylcysteine ligase catalytic subunit GCLc mRNA and protein, which does not lead to increased GSH levels in the cell [Langston 2008]; subunit GCLM increases the Vmax and Kcat of subunit GCLC, and decreases the Km for glutamate and ATP [Franklin 2008]
Activators (+) in Homo sapiens: extracts of Ginkgo biloba induces GCL catalytic subunit, GCLC, in HepG2 and Hep1c1c7 cell lines [Liu 2008]; caffeic acid (treatment of the cells with 100 and 500 microg/ml of caffeic acid increases gamma-GCS activities by 1.4- and 1.8fold compared to the control group, respectively. At the same doses of caffeic acid, the treated cells show increased levels of glutathione by 1.7- and 2.7fold compared to the control, respectively) [Park 2010a]; oxidative stress (activation of GCL occurrs within min of treatment and without any change in GCL protein levels, and coincides with an increase in the proportion of GCL catalytic subunit in the holoenzyme form. Likewise, GCL modifier subunit shifts from the monomeric form to holoenzyme and higher molecular weight species. Neither GCL activation, nor the formation of holoenzyme, requires a covalent intermolecular disulfide bridge between GCL catalytic subunit and GCL modifier subunit. In immunoprecipitation studies, a neutralizing epitope associated with enzymatic activity is protected following cellular oxidative stress. Thus, the N-terminal portion of GCL catalytic subunit may undergo a change that stabilizes the GCL holoenzyme. Results suggest a dynamic equilibrium between low- and high-activity forms of GCL, which is altered by transient oxidative stress) [Krejsa 2010]; 4-hydroxy-2-nonenal (4-hydroxy-2-nonenal causes a rapid dose- and time-dependent increase in A549 cell GCL activity. Maximal activation of GCL occurs at 30 min in response to 50 microM 4-hydroxy-2-nonenal) [Backos 2011]
Inhibitors (-) in Homo sapiens: cysteamine (rapid inactivation, reversible by thiols) [Griffith 1999]; GSH (feedback inhibition) [Griffith 1999]; L-buthionine-R-sulfoximine [Griffith 1999]; L-buthionine-S-sulfoximine (strong inhibition) [Griffith 1999]; 2-mercaptoethanol [Tu 1998a]; dithiothreitol [Tu 1998a]; GSH (noncompetitive to L-glutamate, inhibition is not dependent on reduction of disulfide bonds between the 2 subunits in the holoenzyme) [Tu 1998a]; L-buthionine sulfoximine (95% inhibition at 0.001 mM) [Tu 1998a]; cysteamine (inactivation of wild-type enzyme and mutant C553G after 90 min at 4°C, 0.2 mM cysteamine and 2 mM ATP) [Tu 1998b]; dithiothreitol (inhibition of wild-type holoenzyme and C553G mutant holoenzyme, the latter is more sensitive) [Tu 1998b]; GSH (feedback inhibition, mutant R127C is not sensitive) [Hamilton 2003]; GSH (feedback inhibition, acts on the heavy catalytic subunit) [Wild 2000]; NF-kappaB (inhibits induction of enzyme expression by other substances, e.g. buthionine sulfoximine or tert-butylhydroquinone) [Wild 2000]; buthionine sulfoximine (complete inhibition) [Misra 1998]; cysteamine (complete inhibition) [Misra 1998]; GSH (competitive feedback inhibition with respect to L-glutamate) [Misra 1998]; the genotype of GLCLC is associated with drug sensitivity or resistance, respectively, sensitivity of different genotypes to diverse drugs, overview [Walsh 2001]; buthionine sulfoximine (GCL mediates the phosphorylation of buthionine sulfoximine, which is required for its tight and irreversible binding to the active site of GCL) [Franklin 2008]; glutathione (feedback inhibition, subunit GCLM increases the Ki for GSH-mediated feedback inhibition of GCL, competitive to glutamate) [Franklin 2008]; oxidative stress dramatically affects GCL holoenzyme formation and activity [Franklin 2008]; decrease of enzyme activity in hypoxia: 20% after 6 h, 17% after 12 h, 23% after 24 h, hypoxia-induced decrease in enzyme activity may be prevented by MAPK inhibition and catalase [Jackson 2010]
Ki in Homo sapiens: 1 mM for GSH (heavy subunit) [Griffith 1999]; 3.3 mM for GSH (holoenzyme) [Griffith 1999]; 2.2 mM for GSH (recombinant holoenzyme, pH 8.0, 37°C) [Tu 1998a]; 25.5 mM for GSH (recombinant catalytic subunit, pH 8.0, 37°C) [Tu 1998a]; 0.45 mM for GSH (wild-type enzyme, pH 8.0, 37°C) [Hamilton 2003]; 1000 mM for GSH (above, mutant R127C, pH 8.0, 37°C) [Hamilton 2003]; 3.3 mM for GSH (pH 8.2, 37°C) [Misra 1998]
KM in Homo sapiens: 0.03 mM for L-Glu [Sriram 1993]; 0.14 mM for L-2-aminobutanoate [Sriram 1993]; 0.1 mM for L-cysteine (holoenzyme) [Griffith 1999]; 0.13 mM for L-cysteine (heavy subunit) [Griffith 1999]; 0.4 mM for ATP (holoenzyme) [Griffith 1999]; 1.9 mM for L-glutamate (holoenzyme) [Griffith 1999]; 2.3 mM for L-alpha-aminobutyrate [Griffith 1999]; 3.2 mM for L-glutamate (heavy subunit) [Griffith 1999]; 0.5 mM for L-cysteine (recombinant catalytic subunit, pH 8.0, 37°C) [Tu 1998a]; 0.7 mM for L-glutamate (recombinant holoenzyme, pH 8.0, 37°C) [Tu 1998a]; 0.8 mM for L-cysteine (recombinant holoenzyme, pH 8.0, 37°C) [Tu 1998a]; 1.7 mM for L-2-aminobutyrate (recombinant catalytic subunit, pH 8.0, 37°C) [Tu 1998a]; 3.4 mM for L-2-aminobutyrate (recombinant holoenzyme, pH 8.0, 37°C) [Tu 1998a]; 3.5 mM for L-glutamate (recombinant catalytic subunit, pH 8.0, 37°C) [Tu 1998a]; 0.5 mM for L-cysteine (recombinant mutant C553G holoenzyme, pH 8.0, 37°C) [Tu 1998b]; 0.7 mM for L-Glu (recombinant wild-type holoenzyme, pH 8.0, 37°C) [Tu 1998b]; 0.8 mM for L-cysteine (recombinant wild-type holoenzyme, pH 8.0, 37°C) [Tu 1998b]; 0.9 mM for L-Glu (recombinant mutant C553G holoenzyme, pH 8.0, 37°C) [Tu 1998b]; 3.6 mM for L-2-aminobutyrate (recombinant wild-type holoenzyme, pH 8.0, 37°C) [Tu 1998b]; 5 mM for L-2-aminobutyrate (recombinant mutant C553G holoenzyme, pH 8.0, 37°C) [Tu 1998b]; 0.25 mM for L-alpha-aminobutyrate (mutant R127C, pH 8.0, 37°C) [Hamilton 2003]; 0.63 mM for L-Glu (mutant R127C, pH 8.0, 37°C) [Hamilton 2003]; 2.39 mM for L-alpha-aminobutyrate (wild-type enzyme, pH 8.0, 37°C) [Hamilton 2003]; 7.16 mM for L-Glu (wild-type enzyme, pH 8.0, 37°C) [Hamilton 2003]; kinetics, recombinant enzyme [Wild 2000]; 0.1 mM for L-cysteine (pH 8.2, 37°C) [Misra 1998]; 0.4 mM for ATP (pH 8.2, 37°C) [Misra 1998]; 1.3 mM for 4-aminobutyrate (pH 8.2, 37°C) [Misra 1998]; 1.8 mM for L-glutamate (pH 8.2, 37°C) [Misra 1998]; 1.4 mM for L-2-aminobutyrate (37°C) [Chik 2005]; 2.4 mM for L-glutamate (37°C) [Chik 2005]; 0.23 mM for L-Glu (holoenzyme, pH 8.0, 37°C) [Krejsa 2010]; 0.86 mM for gamma-L-Glu-L-Cys (catalytic subunit, pH 8.0, 37°C) [Krejsa 2010]; 1.3 mM for gamma-L-Glu-L-Cys (holoenzyme, pH 8.0, 37°C) [Krejsa 2010]; 2.2 mM for L-Glu (catalytic subunit, pH 8.0, 37°C) [Krejsa 2010]; 0.05 mM for L-Cys (mutant R127C, catalytic subunit, pH 8.0, 37°C) [Willis 2011]; 0.07 mM for L-Cys (wild-type, CGL holoenzyme, pH 8.0, 37°C) [Willis 2011]; 0.08 mM for L-Cys (mutant P138L, catalytic subunit, pH 8.0, 37°C) [Willis 2011]

References:
[Sriram 1993] Sriram, R.; Ali-Osman, F. Purification and biochemical characterization of gamma-glutamylcysteine synthetase from a human malignant astrocytoma cell line (1993), Biochem. Mol. Biol. Int., 30, 1053-1060.
[Griffith 1999] Griffith, O.W.; Mulcahy, R.T. The enzymes of glutathione synthesis: gamma-glutamylcysteine synthetase (1999), Adv. Enzymol. Relat. Areas Mol. Biol., 73, 209-267.
[Tu 1998a] Tu, Z.; Anders, M.W. Expression and characterization of human glutamate-cysteine ligase (1998), Arch. Biochem. Biophys., 354, 247-254.
[Tu 1998b] Tu, Z.; Anders, M.W. Identification of an important cysteine residue in human glutamate-cysteine ligase catalytic subunit by site-directed mutagenesis (1998), Biochem. J., 336, 675-680.
[Wild 1999] Wild, A.C.; Mulcahy, R.T. Pyrrolidine dithiocarbamate up-regulates the expression of the genes encoding the catalytic and regulatory subunits of gamma-glutamylcysteine synthetase and increases intracellular glutathione levels (1999), Biochem. J., 338, 659-665.
[Hamilton 2003] Hamilton, D.; Wu, J.H.; Alaoui-Jamali, M.; Batist, G. A novel missense mutation in the gamma-glutamylcysteine synthetase catalytic subunit gene causes both decreased enzymatic activity and glutathione production (2003), Blood, 102, 725-730.
[Myhrstad 2002] Myhrstad, M.C.; Carlsen, H.; Nordstrom, O.; Blomhoff, R.; Moskaug, J.O. Flavonoids increase the intracellular glutathione level by transactivation of the gamma-glutamylcysteine synthetase catalytical subunit promoter (2002), Free Radic. Biol. Med., 32, 386-393.
[Dickinson 2002] Dickinson, D.A.; Iles, K.E.; Watanabe, N.; Iwamoto, T.; Zhang, H.; Krzywanski, D.M.; Forman, H.J. 4-Hydroxynonenal induces glutamate cysteine ligase through JNK in HBE1 cells (2002), Free Radic. Biol. Med., 33, 974-987.
[Wild 2000] Wild, A.C.; Mulcahy, R.T. Regulation of gamma-glutamylcysteine synthetase subunit gene expression: insights into transcriptional control of antioxidant defenses (2000), Free Radic. Res., 32, 281-301.
[Mari 2000] Mari, M.; Cederbaum, A.I. CYP2E1 overexpression in HepG2 cells induces glutathione synthesis by transcriptional activation of gamma-glutamylcysteine synthetase (2000), J. Biol. Chem., 275, 15563-15571.
[Misra 1998] Misra, I.; Griffith, O.W. Expression and purification human g-glutamylcysteine synthetase (1998), Protein Expr. Purif., 13, 268-276.
[Walsh 2001] Walsh, A.C.; Feulner, J.A.; Reilly, A. Evidence for functionally significant polymorphism of human glutamate cysteine ligase catalytic subunit: association with glutathione levels and drug resistance in the National Cancer Institute tumor cell line panel (2001), Toxicol. Sci., 61, 218-223.
[Tiitto 2004] Tiitto, L.H.; Peltoniemi, M.J.; Kaarteenaho-Wiik, R.L.; Soini, Y.M.; Paakko, P.K.; Sormunen, R.T.; Kinnula, V.L. Cell-specific regulation of gamma-glutamylcysteine synthetase in human interstitial lung diseases (2004), Hum. Pathol., 35, 832-839.
[Chik 2005] Chik, K.; Flourie, F.; Arab, K.; Steghens, J.P. Kinetic measurement by LC/MS of gamma-glutamylcysteine ligase activity (2005), J. Chromatogr. B, 827, 32-38.
[Takamura 2006] Takamura, Y.; Fatma, N.; Kubo, E.; Singh, D.P. Regulation of heavy subunit chain of gamma-glutamylcysteine synthetase by tumor necrosis factor-alpha in lens epithelial cells: role of LEDGF/p75 (2006), Am. J. Physiol., 290, C554-C566.
[Aguirre 2007] Aguirre, P.; Valdes, P.; Aracena-Parks, P.; Tapia, V.; Nunez, M.T. Upregulation of gamma-glutamate-cysteine ligase as part of the long-term adaptation process to iron accumulation in neuronal SH-SY5Y cells (2007), Am. J. Physiol., 292, C2197-C2203.
[Andringa 2006] Andringa, K.K.; Coleman, M.C.; Aykin-Burns, N.; Hitchler, M.J.; Walsh, S.A.; Domann, F.E.; Spitz, D.R. Inhibition of glutamate cysteine ligase activity sensitizes human breast cancer cells to the toxicity of 2-deoxy-D-glucose (2006), Cancer Res., 66, 1605-1610.
[Katayama 2007] Katayama, S.; Ishikawa, S.; Fan, M.Z.; Mine, Y. Oligophosphopeptides derived from egg yolk phosvitin up-regulate gamma-glutamylcysteine synthetase and antioxidant enzymes against oxidative stress in Caco-2 cells (2007), J. Agric. Food Chem., 55, 2829-2835.
[Das 2006] Das, G.C.; Bacsi, A.; Shrivastav, M.; Hazra, T.K.; Boldogh, I. Enhanced gamma-glutamylcysteine synthetase activity decreases drug-induced oxidative stress levels and cytotoxicity (2006), Mol. Carcinog., 45, 635-647.
[Benassi 2007] Benassi, B.; Zupi, G.; Biroccio, A. gamma-Glutamylcysteine synthetase mediates the c-Myc-dependent response to antineoplastic agents in melanoma cells (2007), Mol. Pharmacol., 72, 1015-1023.
[Rinna 2008] Rinna, A.; Forman, H.J. SHP-1 inhibition by 4-hydroxynonenal activates Jun N-terminal kinase and glutamate cysteine ligase (2008), Am. J. Respir. Cell Mol. Biol., 39, 97-104.
[Siedlinski 2008] Siedlinski, M.; Postma, D.S.; van Diemen, C.C.; Blokstra, A.; Smit, H.A.; Boezen, H.M. Lung function loss, smoking, vitamin C intake, and polymorphisms of the glutamate-cysteine ligase genes (2008), Am. J. Respir. Crit. Care Med., 178, 13-19.
[Kishi 2008] Kishi, T.; Ikeda, M.; Kitajima, T.; Yamanouchi, Y.; Kinoshita, Y.; Kawashima, K.; Inada, T.; Harano, M.; Komiyama, T.; Hori, T.; Yamada, M.; Iyo, M.; Sora, I.; Sekine, Y.; Ozaki, N.; Ujike, H.; Iwata, N. Glutamate cysteine ligase modifier (GCLM) subunit gene is not associated with methamphetamine-use disorder or schizophrenia in the Japanese population (2008), Ann. N. Y. Acad. Sci., 1139, 63-69.
[Zhang 2008] Zhang, H.; Shih, A.; Rinna, A.; Forman, H.J. Resveratrol and 4-hydroxynonenal act in concert to increase glutamate cysteine ligase expression and glutathione in human bronchial epithelial cells (2008), Arch. Biochem. Biophys., 481, 110-115.
[Chappell 2008] Chappell, S.; Daly, L.; Morgan, K.; Guetta-Baranes, T.; Roca, J.; Rabinovich, R.; Lotya, J.; Millar, A.B.; Donnelly, S.C.; Keatings, V.; MacNee, W.; Stolk, J.; Hiemstra, P.S.; Miniati, M.; Monti, S.; OConnor, C.M.; Kalsheker, N. Genetic variants of microsomal epoxide hydrolase and glutamate-cysteine ligase in COPD (2008), Eur. Respir. J., 32, 931-937.
[Langston 2008] Langston, W.; Circu, M.L.; Aw, T.Y. Insulin stimulation of gamma-glutamylcysteine ligase catalytic subunit expression increases endothelial GSH during oxidative stress: Influence of low glucose (2008), Free Radic. Biol. Med., 45, 1591-1599.
[Nichenametla 2008] Nichenametla, S.N.; Ellison, I.; Calcagnotto, A.; Lazarus, P.; Muscat, J.E.; Richie, J.P. Functional significance of the GAG trinucleotide-repeat polymorphism in the gene for the catalytic subunit of gamma-glutamylcysteine ligase (2008), Free Radic. Biol. Med., 45, 645-650.
[Franklin 2008] Franklin, C.C.; Backos, D.S.; Mohar, I.; White, C.C.; Forman, H.J.; Kavanagh, T.J. Structure, function, and post-translational regulation of the catalytic and modifier subunits of glutamate cysteine ligase (2008), Mol. Aspects Med., 30, 86-98.
[Liu 2008] Liu, X.P.; Goldring, C.E.; Wang, H.Y.; Copple, I.M.; Kitteringham, N.R.; Park, B.K.; Wei, W. Extract of Ginkgo biloba induces glutamate cysteine ligase catalytic subunit (GCLC) (2008), Phytother. Res., 22, 367-371.
[Asano 2009] Asano, T.; Tsutsuda-Asano, A.; Fukunaga, Y. Indomethacin overcomes doxorubicin resistance by decreasing intracellular content of glutathione and its conjugates with decreasing expression of gamma-glutamylcysteine synthetase via promoter activity in doxorubicin-resistant leukemia cells (2009), Cancer Chemother. Pharmacol., 64, 715-721.
[Jackson 2010] Jackson, R.M.; Gupta, C. Hypoxia and kinase activity regulate lung epithelial cell glutathione (2010), Exp. Lung Res., 36, 45-56.
[Park 2010a] Park, H.; Nam, M.; Lee, H.; Jun, W.; Hendrich, S.; Lee, K. Isolation of caffeic acid from Perilla frutescens and its role in enhancing ?-glutamylcysteine synthetase activity and glutathione level (2010), Food Chem., 119, 724-730.
[Biterova 2009] Biterova, E.I.; Barycki, J.J. Mechanistic details of glutathione biosynthesis revealed by crystal structures of Saccharomyces cerevisiae glutamate cysteine ligase (2009), J. Biol. Chem., 284, 32700-32708.
[Krejsa 2010] Krejsa, C.M.; Franklin, C.C.; White, C.C.; Ledbetter, J.A.; Schieven, G.L.; Kavanagh, T.J. Rapid activation of glutamate cysteine ligase following oxidative stress (2010), J. Biol. Chem., 285, 16116-16124.
[Kumar 2010] Kumar, A.; Bachhawat, A.K. A futile cycle, formed between two ATP-dependant gamma-glutamyl cycle enzymes, gamma-glutamyl cysteine synthetase and 5-oxoprolinase: the cause of cellular ATP depletion in nephrotic cystinosis? (2010), J. Biosci., 35, 21-25.
[Oliveira 2010] Oliveira, C.P.; Stefano, J.T.; Cavaleiro, A.M.; Zanella Fortes, M.A.; Vieira, S.M.; Rodrigues Lima, V.M.; Santos, T.E.; Santos, V.N.; de Azevedo Salgado, A.L.; Parise, E.R.; Ferreira Alves, V.A.; Carrilho, F.J.; Correa-Giannella, M.L. Association of polymorphisms of glutamate-cystein ligase and microsomal triglyceride transfer protein genes in non-alcoholic fatty liver disease (2010), J. Gastroenterol. Hepatol., 25, 357-361.
[de Tudela 2010] de Tudela, M.V.; Delgado-Esteban, M.; Cuende, J.; Bolanos, J.P.; Almeida, A. Human neuroblastoma cells with MYCN amplification are selectively resistant to oxidative stress by transcriptionally up-regulating glutamate cysteine ligase (2010), J. Neurochem., 113, 819-825.
[Cortes-Wanstreet 2009] Cortes-Wanstreet, M.M.; Giedzinski, E.; Limoli, C.L.; Luderer, U. Overexpression of glutamate-cysteine ligase protects human COV434 granulosa tumour cells against oxidative and gamma-radiation-induced cell death (2009), Mutagenesis, 24, 211-224.
[Kimura 2009] Kimura, T.; Kawasaki, Y.; Okumura, F.; Sone, T.; Natsuki, R.; Isobe, M. Ethanol-induced expression of glutamate-cysteine ligase catalytic subunit gene is mediated by NF-kappaB (2009), Toxicol. Lett., 185, 110-115.
[Willis 2011] Willis, M.N.; Liu, Y.; Biterova, E.I.; Simpson, M.A.; Kim, H.; Lee, J.; Barycki, J.J. Enzymatic defects underlying hereditary glutamate cysteine ligase deficiency are mitigated by association of the catalytic and regulatory subunits (2011), Biochemistry, 50, 6508-6517.
[Backos 2011] Backos, D.S.; Fritz, K.S.; Roede, J.R.; Petersen, D.R.; Franklin, C.C. Posttranslational modification and regulation of glutamate-cysteine ligase by the alpha,beta-unsaturated aldehyde 4-hydroxy-2-nonenal (2011), Free Radic. Biol. Med., 50, 14-26.
[Le 2010] Le, T.M.; Willis, A.S.; Barr, F.E.; Cunningham, G.R.; Canter, J.A.; Owens, S.E.; Apple, R.K.; Ayodo, G.; Reich, D.; Summar, M.L. An ethnic-specific polymorphism in the catalytic subunit of glutamate-cysteine ligase impairs the production of glutathione intermediates in vitro (2010), Mol. Genet. Metab., 101, 55-61.
[Sikalidis 2014] Sikalidis, A.K.; Mazor, K.M.; Lee, J.I.; Roman, H.B.; Hirschberger, L.L.; Stipanuk, M.H. Upregulation of capacity for glutathione synthesis in response to amino acid deprivation: regulation of glutamate-cysteine ligase subunits (2014), Amino Acids, 46, 1285-1296.
[Li 2014] Li, M.; Zhang, Z.; Yuan, J.; Zhang, Y.; Jin, X. Altered glutamate cysteine ligase expression and activity in renal cell carcinoma (2014), Biomed. Rep., 2, 831-834 .
[Song 2014] Song, W.; Yuan, J.; Zhang, Z.; Li, L.; Hu, L. Altered glutamate cysteine ligase activity in peripheral blood mononuclear cells from patients with systemic lupus erythematosus (2014), Exp. Ther. Med., 8, 195-200 .
[Dequanter 2016] Dequanter, D.; van de Velde, M.; Bar, I.; Nuyens, V.; Rousseau, A.; Nagy, N.; Vanhamme, L.; Vanhaeverbeek, M.; Brohee, D.; Delree, P.; Boudjeltia, K.; Lothaire, P.; Uzureau, P. Nuclear localization of glutamate-cysteine ligase is associated with proliferation in head and neck squamous cell carcinoma (2016), Oncol. Lett., 11, 3660-3668 .
[Lin 2018] Lin, L.C.; Chen, C.F.; Ho, C.T.; Liu, J.J.; Liu, T.Z.; Chern, C.L. gamma-Glutamylcysteine synthetase (gamma-GCS) as a target for overcoming chemo- and radio-resistance of human hepatocellular carcinoma cells (2018), Life Sci., 198, 25-31.